Insect hormone biosynthesis (SABIO-RK pathway)
Class: Metabolism of Terpenoids and Polyketides

1. O2 + Reduced acceptor + Ecdysone <-> H2O + Acceptor + 20-Hydroxyecdysone
2. O2 + Ecdysone <-> H2O2 + 3-Dehydroecdysone
3. NADP+ + 2-trans,6-trans-Farnesol <-> H+ + NADPH + 2-trans,6-trans-Farnesal
4. O2 + [reduced NADPH-hemoprotein reductase] + Methyl (2E,6E)-farnesoate <-> H2O + Juvenile hormone III + [oxidized NADPH-hemoprotein reductase]
   methyl farnesoate epoxidase (EC 1.14.14.127): Diploptera punctata Q07994, CYP15A1 (Q6R7M4)
   inhibitors (-): KK-71; KK-96; TH-27